Reaction: Glycine + Propanoyl-CoA <-> Coenzyme A + 2-Amino-4-oxopentanoate (SABIO-RK)
MetaNetX Reaction: MNXR131043

Escherichia coli: glycine C-acetyltransferase (EC 2.3.1.29), kbl (P0AB77). Source: Purification, properties, and N-terminal amino acid sequence of homogeneous Escherichia coli 2-amino-3-ketobutyrate CoA ligase, a pyridoxal phosphate-dependent enzyme (PMID 3117785).
  - Propanoyl-CoA + Glycine => Coenzyme A + 2-Amino-4-oxopentanoate
  values for mutant SBD-76, pH 7.5, 25.0 °C: Km(Propanoyl-CoA) 8e-05 M